Type: protein
Organism: Homo sapiens

Curated causal relations that act on it:
1. RNF19B (E3 ubiquitin-protein ligase RNF19B) destabilizes [this protein] by ubiquitination.
  Evidence (PMID 16709802; Homo sapiens, natural killer cell): We demonstrated that both UbcH7 and UbcH8 bind to full-length NKLAM. We demonstrated decreased protein expression and enhanced ubiquitination of URKL-1 in the presence of NKLAM. These data indicate that NKLAM is a RING finger protein that binds Ubcs and has as one of its substrates, URKL-1, thus defining this cytolytic protein as an E3 ubiquitin ligase.

Regulated entity: UCKL1
Identifier: Q9NWZ5
Protein name: Uridine-cytidine kinase-like 1